(S)-Malic acid = Fumaric acid + H2O ( Arginine and Proline metabolism )
Source: INOH, through Pathway Commons. Organism: Homo sapiens.
Genes (1): FH
Small molecules (2): (S)-Malic acid; Fumaric acid
The pairs below are inferred automatically from reactions and complexes. Any citations are for those, not for the pair itself. Where INOH names a whole class, such as kinases, every member is listed, tested or not.

Relations between its molecules:
- Each of (S)-Malic acid, Fumaric acid is consumed under control of FH.
- (S)-Malic acid is used to produce Fumaric acid.
- Fumaric acid is used to produce (S)-Malic acid.
- FH controls production of (S)-Malic acid, Fumaric acid.